Reaction: 3,5-Dichloro-2-methylmuconate = 3,5-Dichloro-2-methylmuconolactone
Mass and charge balanced.
Compounds:
- 3,5-Dichloro-2-methylmuconate (MNXM5499; chebi:81654), C7H6Cl2O4, charge 0, SMILES C/C(C(=O)O)=C(Cl)/C=C(/Cl)C(=O)O
- 3,5-Dichloro-2-methylmuconolactone (MNXM6775; chebi:81659), C7H6Cl2O4, charge 0, SMILES CC1=C(Cl)C(C(Cl)C(=O)O)OC1=O

The same reaction in each source database:
- KEGG: 3,5-Dichloro-2-methylmuconate <=> 3,5-Dichloro-2-methylmuconolactone
- MetaCyc: 3,5-dichloro-2-methyl-muconolactone <=> H+ + 3,5-dichloro-2-methyl-muconate
- ModelSEED: H+ + 3,5-Dichloro-2-methylmuconate = 3,5-Dichloro-2-methylmuconolactone

Names: chloromuconate chloromuconate; R09215; chloromuconate cycloisomerase
EC numbers: 5.5.1.7 (chloromuconate cycloisomerase)
Source identifiers: KEGG R09215, MetaCyc RXN-10099, ModelSEED rxn16077
MetaNetX MNXR112652
